# Lama1
Organism: Mus musculus
Protein name: Laminin subunit alpha-1

Receptors in cell-cell communication lists:
1. Itga1 (Integrin alpha-1): listed by Cain 2020, CellTalkDB, ConnectomeDB2025, LIANA mouse consensus, NicheNet v1, OmniPath ligrecextra, Skelly 2018; inferred from the human pair; PMID 9688542
2. Itga2 (Integrin alpha-2): listed by Cain 2020, CellTalkDB, ConnectomeDB2025, NicheNet v1, OmniPath ligrecextra, Skelly 2018; inferred from the human pair; stimulation; PMID 9688542
3. Itgb1 (Integrin beta-1): listed by Cain 2020, CellTalkDB, ConnectomeDB2025, NicheNet v1, OmniPath ligrecextra, Skelly 2018; inferred from the human pair; PMID 11278916, 16413178, 9688542, 10842354
4. Rpsa (Small ribosomal subunit protein uS2): listed by Baccin 2020, Cain 2020, LIANA mouse consensus, NicheNet v1, OmniPath ligrecextra, Skelly 2018; ecm ligand; curators' verdict: not expressed; PMID 2970671
5. Dag1 (Dystroglycan 1): listed by CellChatDB v2, ConnectomeDB2025, LIANA mouse consensus, NicheNet v1, OmniPath ligrecextra; LAMININ signalling; ecm-receptor; KEGG: mmu04512; inferred from the human pair; stimulation; PMID 10207021, 16709410, 7925941, 11798066
6. Gpc1 (Glypican-1): listed by Cain 2020, LIANA mouse consensus, NicheNet v1, OmniPath ligrecextra, Skelly 2018; predicted; PMID 32196115
7. Itga6 (Integrin alpha-6): listed by Cain 2020, ConnectomeDB2025, NicheNet v1, OmniPath ligrecextra, Skelly 2018; inferred from the human pair; PMID 12123670, 7699012, 32196115, 7721947, 10842354
8. Itga7 (Integrin alpha-7): listed by Cain 2020, CellTalkDB, ConnectomeDB2025, NicheNet v1, Skelly 2018; inferred from the human pair; PMID 11278916, 16413178
9. Itgb4 (Integrin beta-4): listed by Cain 2020, CellTalkDB, ConnectomeDB2025, NicheNet v1, Skelly 2018; inferred from the human pair; PMID 10842354, 7699012, 7721947
10. Itgb8 (Integrin beta-8): listed by Cain 2020, ConnectomeDB2025, NicheNet v1, OmniPath ligrecextra, Skelly 2018; inferred from the human pair; stimulation; PMID 7542940
11. Nt5e (5'-nucleotidase): listed by Baccin 2020, Cain 2020, LIANA mouse consensus, OmniPath ligrecextra, Skelly 2018; ecm ligand; curators' verdict: not expressed; PMID 10470109
12. Sdc2 (Syndecan-2): listed by Cain 2020, LIANA mouse consensus, NicheNet v1, OmniPath ligrecextra, Skelly 2018; predicted; PMID 32196115
13. Sdc4 (Syndecan-4): listed by Cain 2020, LIANA mouse consensus, NicheNet v1, OmniPath ligrecextra, Skelly 2018; predicted; PMID 32196115
14. Itga3 (Integrin alpha-3): listed by Cain 2020, NicheNet v1, OmniPath ligrecextra, Skelly 2018; stimulation; PMID 32196115
15. Tmprss6 (Transmembrane protease serine 6): listed by Baccin 2020, Cain 2020, OmniPath ligrecextra, Skelly 2018; ecm ligand; curators' verdict: not expressed; PMID 12149247
16. Cd44 (CD44 antigen): listed by CellChatDB v2, LIANA mouse consensus, NicheNet v1; LAMININ signalling; ecm-receptor; KEGG: mmu04512
17. Sv2a (Synaptic vesicle glycoprotein 2A): listed by CellChatDB v2, NicheNet v1, OmniPath ligrecextra; LAMININ signalling; ecm-receptor; KEGG: mmu04512; stimulation
18. Itga2+Itgb1: listed by CellChatDB v2, LIANA mouse consensus; LAMININ signalling; ecm-receptor; KEGG: mmu04512
19. Itga3+Itgb1: listed by CellChatDB v2, LIANA mouse consensus; LAMININ signalling; ecm-receptor; KEGG: mmu04512
20. Itga6+Itgb1: listed by CellChatDB v2, LIANA mouse consensus; LAMININ signalling; ecm-receptor; KEGG: mmu04512
21. Itga6+Itgb4: listed by CellChatDB v2, LIANA mouse consensus; LAMININ signalling; ecm-receptor; KEGG: mmu04512
22. Itga7+Itgb1: listed by CellChatDB v2, LIANA mouse consensus; LAMININ signalling; ecm-receptor; KEGG: mmu04512
23. Itga9+Itgb1: listed by CellChatDB v2, LIANA mouse consensus; LAMININ signalling; ecm-receptor; KEGG: mmu04512
24. Itgav+Itgb8: listed by CellChatDB v2, LIANA mouse consensus; LAMININ signalling; ecm-receptor; KEGG: mmu04512
25. Sv2b (Synaptic vesicle glycoprotein 2B): listed by CellChatDB v2, OmniPath ligrecextra; LAMININ signalling; ecm-receptor; KEGG: mmu04512; stimulation
26. Sv2c (Synaptic vesicle glycoprotein 2C): listed by CellChatDB v2, OmniPath ligrecextra; LAMININ signalling; ecm-receptor; KEGG: mmu04512; stimulation
27. A2A864: listed by OmniPath ligrecextra; PMID 32196115, 7699012, 10842354, 7721947
28. A2APM2: listed by OmniPath ligrecextra; stimulation
29. Fas (Tumor necrosis factor receptor superfamily member 6): listed by NicheNet v1; predicted
30. G3X9Q1: listed by OmniPath ligrecextra; stimulation; PMID 11278916
31. Itga1+Itgb1: listed by CellChatDB v2; LAMININ signalling; ecm-receptor; KEGG: mmu04512
32. Itga9 (Integrin alpha-9): listed by NicheNet v1
33. Itgav (Integrin alpha-V): listed by NicheNet v1
34. L1cam (Neural cell adhesion molecule L1): listed by NicheNet v1; predicted
35. Lifr (Leukemia inhibitory factor receptor): listed by NicheNet v1; predicted
36. Osmr (Oncostatin-M-specific receptor subunit beta): listed by NicheNet v1; predicted
37. Ptprf (Receptor-type tyrosine-protein phosphatase F): listed by NicheNet v1; predicted